EC 2.4.1.196: nicotinate glucosyltransferase (BRENDA)
Reaction: UDP-glucose + nicotinate = UDP + N-glucosylnicotinate
Class: Transferases > Glycosyltransferases > Hexosyltransferases
Synonyms: UDP-glucose:nicotinic acid-N-glucosyltransferase, uridine diphosphoglucose-nicotinate N-glucosyltransferase
MetaCyc pathways: N-glucosylnicotinate metabolism

Protein in Petroselinum crispum: Hoffm., parsley [Upmeier 1988]
Natural substrates and products in Petroselinum crispum: UDPglucose + nicotinate -> ? (the reversible glucosyltransferase reaction provides free nicotinate for the synthesis of NAD+ and NADP+ in pyridine nucleotide cycle) [Upmeier 1988]
Substrates and products in Petroselinum crispum: UDP-glucose + catechol -> ? [Upmeier 1988]; UDP-glucose + nicotinate <=> UDP + N-glucosylnicotinate (high specificity for UDPglucose as glucosyl donor) [Upmeier 1988]; UDP-glucose + nicotinic acid methyl ester -> UDP + N-glucosylnicotinic acid methyl ester [Upmeier 1988]; UDP-glucose + vanillic acid -> ? [Upmeier 1988]; UDP-glucose + vanillin -> ? [Upmeier 1988]
Metals and ions in Petroselinum crispum: no requirement for divalent cations [Upmeier 1988]
Inhibitors (-) in Petroselinum crispum: p-chloromercuribenzoate [Upmeier 1988]; Zn2+ [Upmeier 1988]
KM in Petroselinum crispum: 0.17 mM for nicotinic acid [Upmeier 1988]; 0.22 mM for nicotinic acid [Upmeier 1988]; 1.2 mM for UDPglucose [Upmeier 1988]; 4.3 mM for UDPglucose [Upmeier 1988]
Localisation in Petroselinum crispum: soluble [Upmeier 1988]
Source tissue in Petroselinum crispum: cell suspension culture (heterotrophic) [Upmeier 1988]
Subunits in Petroselinum crispum: monomer (1 * 46000, SDS-PAGE) [Upmeier 1988]
Molecular weight in Petroselinum crispum: 46000 Da (gel filtration) [Upmeier 1988]
pH optimum in Petroselinum crispum: 7.8-8.2 [Upmeier 1988]
pH range in Petroselinum crispum: 5-11 (at pH 5 nearly inactive, at pH 11 about 50% of activity maximum) [Upmeier 1988]
Temperature optimum in Petroselinum crispum: 30 °C [Upmeier 1988]
Purification in Petroselinum crispum: partial [Upmeier 1988]

Protein in Nicotiana tabacum: XD-6, inducible enzyme by culture with niacin [Taguchi 1997]
Substrates and products in Nicotiana tabacum: UDP-glucose + nicotinate -> UDP + N-glucosylnicotinate [Taguchi 1997]
Inhibitors (-) in Nicotiana tabacum: 6-Hydroxynicotinic acid (73% inhibition at 1 mM) [Taguchi 1997]; benzoic acid (88% inhibition at 1 mM) [Taguchi 1997]; Cd2+ (at 1 mM) [Taguchi 1997]; Cu2+ (at 1 mM) [Taguchi 1997]; Hg2+ (at 1 mM) [Taguchi 1997]; Isonicotinic acid (98% inhibition at 1 mM) [Taguchi 1997]; N1-methylnicotinamide (33% inhibition at 1 mM) [Taguchi 1997]; nicotinic acid N-oxide (31% inhibition at 1 mM) [Taguchi 1997]; Pb2+ (at 1 mM) [Taguchi 1997]; Salicylamide (30% inhibition at 1 mM) [Taguchi 1997]; UTP (33% inhibition at 1 mM) [Taguchi 1997]; Zn2+ (at 1 mM) [Taguchi 1997]
pH optimum in Nicotiana tabacum: 6.1 [Taguchi 1997]
Temperature optimum in Nicotiana tabacum: 25 °C [Taguchi 1997]
Purification in Nicotiana tabacum: partial [Taguchi 1997]

Protein in Solanum tuberosum: HH258 and F81 [K๖ster 1989]
Substrates and products in Solanum tuberosum: UDP-glucose + nicotinate -> UDP + N-glucosylnicotinate [K๖ster 1989]
Source tissue in Solanum tuberosum: callus [K๖ster 1989]; cell suspension culture [K๖ster 1989]; leaf [K๖ster 1989]; tuber [K๖ster 1989]

References:
[Taguchi 1997] Taguchi, H.; Sasatani, K.; Nishitani, H.; Okumura, K. Finding of UDP-glucose:nicotinic acid-N-glucosyltransferase activity in cultured tobacco cells and its properties (1997), Biosci. Biotechnol. Biochem., 61, 720-722.
[K๖ster 1989] K๖ster, S.; Upmeier, B.; Komossa, D.; Barz, W. Nicotinic acid conjugation in plants and plant cell cultures of potato (Solanum tuberosum) (1989), Z. Naturforsch. C, 44c, 623-628.
[Upmeier 1988] Upmeier, B.; Thomzik, J.E.; Barz, W. Enzymatic studies on the reversible synthesis of nicotinic acid-N-glucoside in heterotrophic parsley cell suspension cultures (1988), Z. Naturforsch. C, 43c, 835-842.